ZDB-PUB-200304-19
GO-CAM causal activity model. Organism: Danio rerio.
Gene products: tert

Activities:
1. telomerase activity, enabled by tert [mutant phenotype: PMID 32117990]